Organism: Yersinia pseudotuberculosis serotype O:3 (strain YPIII)

Sub-pathway: acetyl-CoA from acetate
Step 1 of 2: Acetate kinase, gene ackA (YPK_1551), UniProt B1JGK4, EC 2.7.2.1
  acetate + ATP = acetyl phosphate + ADP [RHEA:11352]
  Cofactors: Mg(2+), Mn(2+)
  Location: Cytoplasm
  Evidence for the pathway: by sequence model

Pathway: acetyl-CoA biosynthesis (metabolic intermediate biosynthesis) in Yersinia pseudotuberculosis serotype O:3 (strain YPIII).
